SLC1, 1-acylglycerol-3-phosphate O-acyltransferase SLC1 (Saccharomyces cerevisiae S288c)

Lipid-related gene in the LIPID MAPS Proteome Database (LMP007224). Gene ID 851508. UniProt P33333.

Synonyms: -
Alternate names: 1-acylglycerol-3-phosphate O-acyltransferase SLC1
EC Number: 2.3.1.51
Catalytic Activity: Acyl-CoA + 1-acyl-sn-glycerol 3-phosphate = CoA + 1,2-diacyl-sn-glycerol 3-phosphate.
Function: May be an acyltransferase with an altered substrate specificity that enables it to use a C-26-CoA in place of the C-16 or C-18-CoAs used by the wild-type protein.
Pathway: Phospholipid metabolism; CDP-diacylglycerol biosynthesis; CDP-diacylglycerol from sn-glycerol 3-phosphate: step 2/3.
Similarity: Belongs to the 1-acyl-sn-glycerol-3-phosphate acyltransferase family. {ECO:0000305}.
Subcellular Location: Membrane {ECO:0000305}; Single-pass membrane protein {ECO:0000305}.
BioCyc pathways: phospholipid remodeling (phosphatidate); superpathway phosphatidate biosynthesis (yeast)
GO function: 1-acylglycerol-3-phosphate O-acyltransferase activity (IDA)
GO process: CDP-diacylglycerol biosynthetic process (IEA); glycerophospholipid biosynthetic process (IGI)
GO component: integral component of membrane (IEA); lipid particle (IDA)
Domains: 1-acyl-sn-glycerol-3-phosphate acyltransferase; Phospholipid/glycerol acyltransferase